Ligand: saclofen
Type: synthetic organic

Targets:
1. GABAB1 [Gabbr1] (antagonist; pIC50 3.4-3.5; rat; PMID 9069281)
2. GABAB receptor [GABBR1|GABBR2|KCTD8|KCTD12|KCTD16] (antagonist; pKi 3.7-4.3; human; PMID 11082110, 12663046)
3. GABAB receptor [Gabbr1|Gabbr2|Kctd8|Kctd12|Kctd16] (antagonist; pIC50 5.4; rat; PMID 12037141)